# Root stele, tissue not stated

Organism: Oryza sativa
Source: GreenCells
Tissue: tissue not stated

Published markers (5):
- LOC_Os06g46799: -; PCMDB
- LOC_Os07g07860: -; PCMDB
- LOC_Os03g37490: -; PCMDB
- LOC_Os01g15830: -; PCMDB
- LOC_Os07g07790: -; PCMDB
